Organism: Macrococcoides caseolyticum (strain JCSC5402) (Macrococcus caseolyticus)

Sub-pathway: 7,8-dihydroneopterin triphosphate from GTP
Step 1 of 1: GTP cyclohydrolase FolE2, gene folE2 (MCCL_1847), UniProt B9E8N6, EC 3.5.4.16
  GTP + H2O = 7,8-dihydroneopterin 3'-triphosphate + formate + H(+) [RHEA:17473]
  Function: Converts GTP to 7,8-dihydroneopterin triphosphate.
  Evidence for the pathway: by sequence model

Pathway: 7,8-dihydroneopterin triphosphate biosynthesis (cofactor biosynthesis) in Macrococcoides caseolyticum (strain JCSC5402) (Macrococcus caseolyticus).
